ZntR regulon
Shewanella oneidensis MR-1, RegPrecise 3

Biological process: Zinc resistance; Cadmium resistance
Effector: Zinc ion, (Zn2+); Cadmium, ion (Cd2+)
Regulator family: MerR
Regulator locus tag: SO0443
Regulog: ZntR - Shewanellaceae
Regulator type: Transcription factor
Regulation mode: activator
Size: 2 genes in 1 operons
Method: comparative genomics reconstruction; positions are relative to the first gene's start codon

Regulated operons:
- zntR-PF03773. Site: ACCTTGGAGTAGGCTCCAAGGT at -94 (score 7). Genes: zntR (SO_0443): Zinc resistance transcriptional regulator, MerR family; PF03773 (SO_0444): Putative permease of unknown function DUF318.
